Flt3: innate immunity interactions
Curated in InnateDB. Organism: Mus musculus.

Runx3 physically associates with Flt3 gene (physical association; Flt3 DNA). chromatin immunoprecipitation array, dendritic cell, bone marrow, PMID 24204843